Reaction: H2O + Leu-Ser-Phe(NO2)-Ahx-Ala-Leu <-> Ahx-Ala-Leu + Leu-Ser-Phe(NO2) (SABIO-RK)

Cynara cardunculus: Aspartic endopeptidases (EC 3.4.23), cardA (Q9XFX3). Source: Purification, characterization and partial amino acid sequencing of two new aspartic proteinases from fresh flowers of Cynara cardunculus L (PMID 8654427).
  - Leu-Ser-Phe(NO2)-Ahx-Ala-Leu + H2O => Ahx-Ala-Leu + Leu-Ser-Phe(NO2); tissue stigma; rate law Michaelis-Menten; pH 4.7, 37 °C; concentration(Leu-Ser-Phe(NO2)-Ahx-Ala-Leu) 0 to 0.0008 M, kcat 13.7 ± 1.6 s^-1, Km(Leu-Ser-Phe(NO2)-Ahx-Ala-Leu) 0.00064 ± 2e-05 M, kcat/Km(Leu-Ser-Phe(NO2)-Ahx-Ala-Leu) 2.13e+04 ± 1270 M^-1 s^-1
Cynara cardunculus: Aspartic endopeptidases (EC 3.4.23), cardB (Q9XFX4). Source: Purification, characterization and partial amino acid sequencing of two new aspartic proteinases from fresh flowers of Cynara cardunculus L (PMID 8654427).
  - Leu-Ser-Phe(NO2)-Ahx-Ala-Leu + H2O => Ahx-Ala-Leu + Leu-Ser-Phe(NO2); tissue stigma; rate law Michaelis-Menten; pH 4.7, 37 °C; Km(Leu-Ser-Phe(NO2)-Ahx-Ala-Leu) 8.1e-05 ± 1e-05 M, kcat/Km(Leu-Ser-Phe(NO2)-Ahx-Ala-Leu) 1.066e+06 ± 5.34e+04 M^-1 s^-1, concentration(Leu-Ser-Phe(NO2)-Ahx-Ala-Leu) 0 to 0.0008 M, kcat 86.2 ± 10.3 s^-1